Fulvestrant (part 2 of 19)
Homo sapiens, Comparative Toxicogenomics Database, MeSH D000077267

- [bisphenol S co-treated with Fulvestrant] results in increased methylation of ALKBH2 gene (PMID 31601247)
- [bisphenol A co-treated with Fulvestrant] results in increased methylation of ALKBH3 gene (PMID 31601247)
- [bisphenol A co-treated with Fulvestrant] results in decreased methylation of ALKBH4 gene (PMID 31601247)
- [bisphenol A co-treated with Fulvestrant] results in increased methylation of ALKBH5 gene (PMID 31601247)
- [bisphenol A co-treated with Fulvestrant] results in increased methylation of ALOX15 gene (PMID 31601247)
- [bisphenol S co-treated with Fulvestrant] results in increased methylation of ALOX15B gene (PMID 31601247)
- [bisphenol A co-treated with Fulvestrant] results in increased methylation of ALPK1 gene (PMID 31601247)
- [bisphenol A co-treated with Fulvestrant] affects the methylation of ALPK2 gene (PMID 31601247)
- [bisphenol F co-treated with Fulvestrant] results in decreased methylation of ALPK2 gene (PMID 31601247)
- [bisphenol A co-treated with Fulvestrant] results in decreased methylation of ALPL gene (PMID 31601247)
- Fulvestrant inhibits the reaction [[6-(1,1-dimethylallyl)naringenin binds to ESR1 protein] which results in increased activity of ALPL protein] (PMID 12650720)
- Fulvestrant inhibits the reaction [[8-prenylnaringenin binds to ESR1 protein] which results in increased activity of ALPL protein] (PMID 12650720)
- Fulvestrant inhibits the reaction [[Coumestrol binds to ESR1 protein] which results in increased activity of ALPL protein] (PMID 12650720)
- Fulvestrant inhibits the reaction [[daidzein binds to ESR1 protein] which results in increased activity of ALPL protein] (PMID 12650720)
- Fulvestrant inhibits the reaction [[Estradiol binds to ESR1 protein] which results in increased activity of ALPL protein] (PMID 12650720)
- Fulvestrant inhibits the reaction [[Genistein binds to ESR1 protein] which results in increased activity of ALPL protein] (PMID 12650720)
- Fulvestrant inhibits the reaction [[naringenin binds to ESR1 protein] which results in increased activity of ALPL protein] (PMID 12650720)
- Fulvestrant inhibits the reaction [[Zearalenone binds to ESR1 protein] which results in increased activity of ALPL protein] (PMID 12650720)
- [bisphenol F co-treated with Fulvestrant] results in increased methylation of AMACR gene (PMID 31601247)
- [bisphenol A co-treated with Fulvestrant] results in increased methylation of AMBP gene (PMID 31601247)
- [bisphenol A co-treated with Fulvestrant] results in increased methylation of AMDHD1 gene (PMID 31601247)
- [bisphenol F co-treated with Fulvestrant] results in decreased methylation of AMOTL2 gene (PMID 31601247)
- [bisphenol F co-treated with Fulvestrant] results in increased methylation of AMPD3 gene (PMID 31601247)
- [bisphenol A co-treated with Fulvestrant] results in increased methylation of AMTN gene (PMID 31601247)
- [bisphenol F co-treated with Fulvestrant] results in decreased methylation of AMY2A gene (PMID 31601247)
- [bisphenol A co-treated with Fulvestrant] results in increased methylation of ANAPC16 gene (PMID 31601247)
- [bisphenol F co-treated with Fulvestrant] results in increased methylation of ANAPC2 gene (PMID 31601247)
- [bisphenol A co-treated with Fulvestrant] results in increased methylation of ANAPC7 gene (PMID 31601247)
- [bisphenol A co-treated with Fulvestrant] results in decreased methylation of ANG gene (PMID 31601247)
- [bisphenol A co-treated with Fulvestrant] results in decreased methylation of ANGPTL2 gene (PMID 31601247)
- [bisphenol A co-treated with Fulvestrant] results in decreased methylation of ANGPTL4 gene (PMID 31601247)
- [bisphenol F co-treated with Fulvestrant] results in increased methylation of ANGPTL8 gene (PMID 31601247)
- [bisphenol A co-treated with Fulvestrant] results in increased methylation of ANK2 gene (PMID 31601247)
- [bisphenol A co-treated with Fulvestrant] results in increased methylation of ANKFY1 gene (PMID 31601247)
- [bisphenol F co-treated with Fulvestrant] results in decreased methylation of ANKHD1 gene (PMID 31601247)
- [bisphenol A co-treated with Fulvestrant] results in increased methylation of ANKMY1 gene (PMID 31601247)
- [bisphenol A co-treated with Fulvestrant] results in increased methylation of ANKRD10 gene (PMID 31601247)
- [bisphenol A co-treated with Fulvestrant] results in increased methylation of ANKRD11 gene (PMID 31601247)
- [bisphenol S co-treated with Fulvestrant] results in increased methylation of ANKRD11 gene (PMID 31601247)
- [bisphenol A co-treated with Fulvestrant] results in increased methylation of ANKRD12 gene (PMID 31601247)
- [bisphenol A co-treated with Fulvestrant] results in increased methylation of ANKRD13A gene (PMID 31601247)
- [bisphenol A co-treated with Fulvestrant] results in decreased methylation of ANKRD13B gene (PMID 31601247)
- [bisphenol A co-treated with Fulvestrant] results in increased methylation of ANKRD28 gene (PMID 31601247)
- [bisphenol A co-treated with Fulvestrant] results in increased methylation of ANKRD45 gene (PMID 31601247)
- [bisphenol A co-treated with Fulvestrant] results in increased methylation of ANKRD55 gene (PMID 31601247)
- [bisphenol F co-treated with Fulvestrant] results in decreased methylation of ANKRD6 gene (PMID 31601247)
- [bisphenol S co-treated with Fulvestrant] results in increased methylation of ANKRD66 gene (PMID 31601247)
- [bisphenol F co-treated with Fulvestrant] results in increased methylation of ANKS1B gene (PMID 31601247)
- Fulvestrant inhibits the reaction [bisphenol A results in increased expression of ANO1 mRNA] (PMID 34831106)
- Fulvestrant inhibits the reaction [bisphenol F results in increased expression of ANO1 mRNA] (PMID 34831106)
- Fulvestrant inhibits the reaction [bisphenol S results in increased expression of ANO1 mRNA] (PMID 34831106)
- [bisphenol A co-treated with Fulvestrant] results in decreased methylation of ANO2 gene (PMID 31601247)
- [bisphenol A co-treated with Fulvestrant] results in increased methylation of ANO4 gene (PMID 31601247)
- [bisphenol A co-treated with Fulvestrant] results in increased methylation of ANP32CP gene (PMID 31601247)
- [bisphenol A co-treated with Fulvestrant] results in increased methylation of ANTXR1 gene (PMID 31601247)
- [bisphenol A co-treated with Fulvestrant] results in increased methylation of AOC4P gene (PMID 31601247)
- [bisphenol A co-treated with Fulvestrant] results in increased methylation of AOPEP gene (PMID 31601247)
- [bisphenol A co-treated with Fulvestrant] results in increased methylation of AOX1 gene (PMID 31601247)
- [bisphenol A co-treated with Fulvestrant] results in increased methylation of AP2M1 gene (PMID 31601247)
- arsenite inhibits the reaction [Fulvestrant results in decreased expression of AP3B1 mRNA] (PMID 31646340)
- Cadmium inhibits the reaction [Fulvestrant results in decreased expression of AP3B1 mRNA] (PMID 31646340)
- Estradiol inhibits the reaction [Fulvestrant results in decreased expression of AP3B1 mRNA] (PMID 31646340)
- Fulvestrant inhibits the reaction [arsenite results in decreased expression of AP3B1 mRNA] (PMID 31646340)
- Fulvestrant inhibits the reaction [Cadmium results in decreased expression of AP3B1 mRNA] (PMID 31646340)
- Fulvestrant inhibits the reaction [Estradiol results in decreased expression of AP3B1 mRNA] (PMID 31646340)
- [bisphenol A co-treated with Fulvestrant] results in increased methylation of AP3M2 gene (PMID 31601247)
- [bisphenol F co-treated with Fulvestrant] results in increased methylation of AP4M1 gene (PMID 31601247)
- [bisphenol A co-treated with Fulvestrant] affects the methylation of APBB1 gene (PMID 31601247)
- [bisphenol A co-treated with Fulvestrant] results in increased methylation of APBB1IP gene (PMID 31601247)
- [bisphenol A co-treated with Fulvestrant] affects the methylation of APBB2 gene (PMID 31601247)
- [bisphenol F co-treated with Fulvestrant] results in decreased methylation of APBB2 gene (PMID 31601247)
- [bisphenol A co-treated with Fulvestrant] results in increased methylation of APCS gene (PMID 31601247)
- arsenite inhibits the reaction [Fulvestrant results in increased expression of APLF mRNA] (PMID 31646340)
- Cadmium inhibits the reaction [Fulvestrant results in increased expression of APLF mRNA] (PMID 31646340)
- Fulvestrant inhibits the reaction [Quercetin results in increased secretion of APOA1 protein] (PMID 24963805)
- [Estradiol co-treated with Fulvestrant] results in decreased expression of APOD protein (PMID 27163517)
- Fulvestrant inhibits the reaction [Estradiol results in decreased expression of APOD protein] (PMID 27163517)
- [bisphenol A co-treated with Fulvestrant] results in increased methylation of APOL3 gene (PMID 31601247)
- [bisphenol A co-treated with Fulvestrant] results in increased methylation of APOM gene (PMID 31601247)
- [bisphenol A co-treated with Fulvestrant] results in decreased methylation of APP gene (PMID 31601247)
- [bisphenol F co-treated with Fulvestrant] results in decreased methylation of APP gene (PMID 31601247)
- [bisphenol A co-treated with Fulvestrant] results in decreased methylation of APPL1 gene (PMID 31601247)
- [Fulvestrant co-treated with Estradiol] results in decreased expression of AR protein (PMID 27163517)
- Fulvestrant inhibits the reaction [bisphenol A promotes the reaction [EGFR protein binds to AR protein]] (PMID 29383186)
- Fulvestrant inhibits the reaction [Dihydrotestosterone results in increased activity of AR protein] (PMID 15026081)
- Fulvestrant inhibits the reaction [Estradiol results in increased activity of AR protein] (PMID 15026081)
- Fulvestrant inhibits the reaction [Estradiol results in increased expression of AR mRNA] (PMID 17823853)
- Fulvestrant inhibits the reaction [arsenite results in increased expression of AREG mRNA] (PMID 31646340)
- Fulvestrant inhibits the reaction [bisphenol AF results in increased expression of AREG mRNA] (PMID 31059536)
- Fulvestrant inhibits the reaction [Cadmium results in increased expression of AREG mRNA] (PMID 31646340)
- Fulvestrant inhibits the reaction [Estradiol results in increased expression of AREG mRNA] (PMID 31646340)
- [bisphenol A co-treated with Fulvestrant] results in increased methylation of AREL1 gene (PMID 31601247)
- [bisphenol A co-treated with Fulvestrant] results in increased methylation of ARFIP1 gene (PMID 31601247)
- [bisphenol A co-treated with Fulvestrant] results in decreased methylation of ARHGAP18 gene (PMID 31601247)
- [bisphenol A co-treated with Fulvestrant] affects the methylation of ARHGAP22 gene (PMID 31601247)
- [bisphenol F co-treated with Fulvestrant] results in increased methylation of ARHGAP22 gene (PMID 31601247)
- [bisphenol A co-treated with Fulvestrant] results in increased methylation of ARHGAP23 gene (PMID 31601247)
- [bisphenol A co-treated with Fulvestrant] results in decreased methylation of ARHGAP25 gene (PMID 31601247)
- [bisphenol S co-treated with Fulvestrant] results in decreased methylation of ARHGAP25 gene (PMID 31601247)
- [bisphenol A co-treated with Fulvestrant] results in increased methylation of ARHGAP26 gene (PMID 31601247)
- [bisphenol F co-treated with Fulvestrant] results in decreased methylation of ARHGAP28 gene (PMID 31601247)
- [bisphenol A co-treated with Fulvestrant] affects the methylation of ARHGAP29 gene (PMID 31601247)
- [bisphenol A co-treated with Fulvestrant] results in decreased methylation of ARHGAP32 gene (PMID 31601247)
- [bisphenol A co-treated with Fulvestrant] results in increased methylation of ARHGAP36 gene (PMID 31601247)
- [bisphenol A co-treated with Fulvestrant] results in increased methylation of ARHGAP42 gene (PMID 31601247)
- [bisphenol A co-treated with Fulvestrant] results in decreased methylation of ARHGAP45 gene (PMID 31601247)
- [bisphenol A co-treated with Fulvestrant] results in decreased methylation of ARHGEF1 gene (PMID 31601247)
- [bisphenol A co-treated with Fulvestrant] affects the methylation of ARHGEF10 gene (PMID 31601247)
- [bisphenol S co-treated with Fulvestrant] results in decreased methylation of ARHGEF10 gene (PMID 31601247)
- [bisphenol A co-treated with Fulvestrant] results in increased methylation of ARHGEF10L gene (PMID 31601247)
- [bisphenol F co-treated with Fulvestrant] results in increased methylation of ARHGEF12 gene (PMID 31601247)
- [bisphenol S co-treated with Fulvestrant] results in decreased methylation of ARHGEF12 gene (PMID 31601247)
- [bisphenol F co-treated with Fulvestrant] results in increased methylation of ARHGEF17 gene (PMID 31601247)
- [bisphenol A co-treated with Fulvestrant] results in increased methylation of ARHGEF3 gene (PMID 31601247)
- [bisphenol A co-treated with Fulvestrant] results in increased methylation of ARHGEF38 gene (PMID 31601247)
- [bisphenol F co-treated with Fulvestrant] results in increased methylation of ARHGEF38 gene (PMID 31601247)
- [bisphenol A co-treated with Fulvestrant] results in decreased methylation of ARHGEF39 gene (PMID 31601247)
- [bisphenol A co-treated with Fulvestrant] results in increased methylation of ARHGEF4 gene (PMID 31601247)
- [bisphenol A co-treated with Fulvestrant] results in increased methylation of ARHGEF7 gene (PMID 31601247)
- ARID1A gene mutant form results in decreased susceptibility to Fulvestrant (PMID 31932695)
- [bisphenol A co-treated with Fulvestrant] results in increased methylation of ARID1A gene (PMID 31601247)
- [bisphenol S co-treated with Fulvestrant] results in increased methylation of ARID3B gene (PMID 31601247)
- [bisphenol A co-treated with Fulvestrant] results in increased methylation of ARID4B gene (PMID 31601247)
- [bisphenol A co-treated with Fulvestrant] results in increased methylation of ARID5B gene (PMID 31601247)
- [bisphenol F co-treated with Fulvestrant] results in decreased methylation of ARIH2 gene (PMID 31601247)
- [bisphenol A co-treated with Fulvestrant] results in decreased methylation of ARL15 gene (PMID 31601247)
- [bisphenol A co-treated with Fulvestrant] results in increased methylation of ARL4A gene (PMID 31601247)
- [bisphenol A co-treated with Fulvestrant] results in decreased methylation of ARL6IP6 gene (PMID 31601247)
- [bisphenol S co-treated with Fulvestrant] results in decreased methylation of ARMC12 gene (PMID 31601247)
- [bisphenol A co-treated with Fulvestrant] results in increased methylation of ARMH1 gene (PMID 31601247)
- [bisphenol F co-treated with Fulvestrant] results in decreased methylation of ARMH4 gene (PMID 31601247)
- [bisphenol S co-treated with Fulvestrant] results in increased methylation of ARNT gene (PMID 31601247)
- [bisphenol A co-treated with Fulvestrant] results in increased methylation of ARPC1A gene (PMID 31601247)
- [bisphenol A co-treated with Fulvestrant] results in increased methylation of ARSB gene (PMID 31601247)
- [bisphenol F co-treated with Fulvestrant] results in increased methylation of ARSB gene (PMID 31601247)
- [bisphenol A co-treated with Fulvestrant] results in increased methylation of ARSK gene (PMID 31601247)
- [bisphenol A co-treated with Fulvestrant] results in decreased methylation of ART1 gene (PMID 31601247)
- ARTN protein inhibits the reaction [Fulvestrant inhibits the reaction [Estradiol results in increased expression of BCL2 protein]] (PMID 20305694)
- ARTN protein results in decreased susceptibility to Fulvestrant (PMID 20305694)
- Fulvestrant inhibits the reaction [Estradiol results in increased expression of ARTN mRNA] (PMID 20305694)
- YC137 inhibits the reaction [ARTN protein inhibits the reaction [Fulvestrant inhibits the reaction [Estradiol results in increased expression of BCL2 protein]]] (PMID 20305694)
- [bisphenol A co-treated with Fulvestrant] results in increased methylation of ASAP1 gene (PMID 31601247)
- [bisphenol A co-treated with Fulvestrant] results in increased methylation of ASAP2 gene (PMID 31601247)
- [bisphenol A co-treated with Fulvestrant] results in increased methylation of ASAP3 gene (PMID 31601247)
- [bisphenol A co-treated with Fulvestrant] affects the methylation of ASB12 gene (PMID 31601247)
- [bisphenol A co-treated with Fulvestrant] results in decreased methylation of ASB16 gene (PMID 31601247)
- [bisphenol A co-treated with Fulvestrant] results in increased methylation of ASCC2 gene (PMID 31601247)
- [bisphenol A co-treated with Fulvestrant] results in decreased methylation of ASF1A gene (PMID 31601247)
- [bisphenol A co-treated with Fulvestrant] affects the methylation of ASIC2 gene (PMID 31601247)
- [bisphenol A co-treated with Fulvestrant] affects the methylation of ASPH gene (PMID 31601247)
- [bisphenol A co-treated with Fulvestrant] results in increased methylation of ASTN2 gene (PMID 31601247)
- [bisphenol A co-treated with Fulvestrant] results in decreased methylation of ATAD2 gene (PMID 31601247)
- [bisphenol A co-treated with Fulvestrant] results in decreased methylation of ATCAY gene (PMID 31601247)
- [bisphenol S co-treated with Fulvestrant] results in increased methylation of ATE1 gene (PMID 31601247)
- [bisphenol A co-treated with Fulvestrant] results in increased methylation of ATF2 gene (PMID 31601247)
- [bisphenol A co-treated with Fulvestrant] results in decreased methylation of ATF3 gene (PMID 31601247)
- [bisphenol A co-treated with Fulvestrant] results in decreased methylation of ATF6 gene (PMID 31601247)
- [bisphenol A co-treated with Fulvestrant] results in increased methylation of ATG10 gene (PMID 31601247)
- [bisphenol S co-treated with Fulvestrant] results in decreased methylation of ATG10 gene (PMID 31601247)
- [bisphenol A co-treated with Fulvestrant] results in increased methylation of ATG16L1 gene (PMID 31601247)
- [bisphenol A co-treated with Fulvestrant] results in decreased methylation of ATG9B gene (PMID 31601247)
- [bisphenol A co-treated with Fulvestrant] results in decreased methylation of ATL1 gene (PMID 31601247)
- [bisphenol A co-treated with Fulvestrant] results in increased methylation of ATN1 gene (PMID 31601247)
- [bisphenol F co-treated with Fulvestrant] results in decreased methylation of ATN1 gene (PMID 31601247)
- [bisphenol S co-treated with Fulvestrant] results in decreased methylation of ATP10A gene (PMID 31601247)
- [bisphenol A co-treated with Fulvestrant] results in increased methylation of ATP10B gene (PMID 31601247)
- [bisphenol A co-treated with Fulvestrant] results in increased methylation of ATP11A gene (PMID 31601247)
- [bisphenol A co-treated with Fulvestrant] results in increased methylation of ATP11AUN gene (PMID 31601247)
- [bisphenol A co-treated with Fulvestrant] results in increased methylation of ATP13A3 gene (PMID 31601247)
- [bisphenol S co-treated with Fulvestrant] results in increased methylation of ATP13A3 gene (PMID 31601247)
- [bisphenol A co-treated with Fulvestrant] results in increased methylation of ATP1A1 gene (PMID 31601247)
- [bisphenol S co-treated with Fulvestrant] results in increased methylation of ATP2A3 gene (PMID 31601247)
- [bisphenol A co-treated with Fulvestrant] results in increased methylation of ATP2B3 gene (PMID 31601247)
- [bisphenol A co-treated with Fulvestrant] results in decreased methylation of ATP2C1 gene (PMID 31601247)
- [bisphenol A co-treated with Fulvestrant] results in increased methylation of ATP2C2 gene (PMID 31601247)
- [bisphenol S co-treated with Fulvestrant] results in decreased methylation of ATP5IF1 gene (PMID 31601247)
- [bisphenol A co-treated with Fulvestrant] results in decreased methylation of ATP5MF gene (PMID 31601247)
- [bisphenol A co-treated with Fulvestrant] results in decreased methylation of ATP5PF gene (PMID 31601247)
- [bisphenol A co-treated with Fulvestrant] results in increased methylation of ATP6V1E2 gene (PMID 31601247)
- [bisphenol A co-treated with Fulvestrant] results in decreased methylation of ATP6V1F gene (PMID 31601247)
- [bisphenol F co-treated with Fulvestrant] results in increased methylation of ATP6V1H gene (PMID 31601247)
- [bisphenol A co-treated with Fulvestrant] results in increased methylation of ATP8A2 gene (PMID 31601247)
- [bisphenol A co-treated with Fulvestrant] results in increased methylation of ATP8B3 gene (PMID 31601247)
- [bisphenol A co-treated with Fulvestrant] results in increased methylation of ATRX gene (PMID 31601247)
- [bisphenol A co-treated with Fulvestrant] affects the methylation of ATXN1 gene (PMID 31601247)
- [bisphenol A co-treated with Fulvestrant] results in decreased methylation of ATXN7L1 gene (PMID 31601247)
- [bisphenol A co-treated with Fulvestrant] results in decreased methylation of AURKAIP1 gene (PMID 31601247)
- [Fulvestrant co-treated with Sirolimus] results in decreased expression of AURKB mRNA (PMID 19016759)
- Fulvestrant inhibits the reaction [arsenite results in increased expression of AURKB mRNA] (PMID 31646340)
- Fulvestrant inhibits the reaction [Cadmium results in increased expression of AURKB mRNA] (PMID 31646340)
- Fulvestrant inhibits the reaction [Estradiol results in increased expression of AURKB mRNA] (PMID 31646340)
- [bisphenol A co-treated with Fulvestrant] results in increased methylation of AUTS2 gene (PMID 31601247)
- [bisphenol A co-treated with Fulvestrant] results in increased methylation of AVPR2 gene (PMID 31601247)
- [bisphenol A co-treated with Fulvestrant] results in increased methylation of AZI2 gene (PMID 31601247)
- [bisphenol A co-treated with Fulvestrant] results in increased methylation of AZIN1 gene (PMID 31601247)
- [bisphenol A co-treated with Fulvestrant] results in increased methylation of B3GALT4 gene (PMID 31601247)
- [bisphenol A co-treated with Fulvestrant] affects the methylation of B3GAT1 gene (PMID 31601247)
- [bisphenol A co-treated with Fulvestrant] results in increased methylation of B4GALNT3 gene (PMID 31601247)
- [bisphenol A co-treated with Fulvestrant] results in decreased methylation of BAALC gene (PMID 31601247)
- [bisphenol A co-treated with Fulvestrant] results in increased methylation of BACE2 gene (PMID 31601247)
- [bisphenol A co-treated with Fulvestrant] results in decreased methylation of BAHCC1 gene (PMID 31601247)
- [bisphenol A co-treated with Fulvestrant] results in increased methylation of BAIAP2 gene (PMID 31601247)
- Fulvestrant inhibits the reaction [bisphenol A results in increased expression of BAK1 protein] (PMID 35439536)
- [bisphenol A co-treated with Fulvestrant] results in increased methylation of BALR6 gene (PMID 31601247)
- [bisphenol A co-treated with Fulvestrant] results in increased methylation of BANP gene (PMID 31601247)
- [bisphenol S co-treated with Fulvestrant] results in increased methylation of BARHL1 gene (PMID 31601247)
- [bisphenol A co-treated with Fulvestrant] results in increased methylation of BARX2 gene (PMID 31601247)
- [bisphenol A co-treated with Fulvestrant] results in increased methylation of BATF3 gene (PMID 31601247)
- [Fulvestrant co-treated with 2-(1H-indazol-4-yl)-6-(4-methanesulfonylpiperazin-1-ylmethyl)-4-morpholin-4-ylthieno(3,2-d)pyrimidine] inhibits the reaction [Estradiol results in decreased expression of BAX protein] (PMID 33484789)
- [Fulvestrant co-treated with 2-(1H-indazol-4-yl)-6-(4-methanesulfonylpiperazin-1-ylmethyl)-4-morpholin-4-ylthieno(3,2-d)pyrimidine] inhibits the reaction [N-(2,3-dichloro-4-hydroxyphenyl)-1-methylcyclohexanecarboxamide results in decreased expression of BAX protein] (PMID 33484789)
- Fulvestrant inhibits the reaction [bisphenol A results in increased expression of BAX protein] (PMID 35439536)
- Fulvestrant inhibits the reaction [Estradiol results in decreased expression of BAX protein] (PMID 15870704, 33484789)
- Fulvestrant inhibits the reaction [Methoxychlor results in decreased expression of BAX mRNA] (PMID 24835555)
- Fulvestrant inhibits the reaction [N-(2,3-dichloro-4-hydroxyphenyl)-1-methylcyclohexanecarboxamide results in decreased expression of BAX protein] (PMID 33484789)
- Fulvestrant inhibits the reaction [Triclosan results in decreased expression of BAX mRNA] (PMID 24835555)
- [bisphenol F co-treated with Fulvestrant] results in decreased methylation of BAZ2B gene (PMID 31601247)
- [bisphenol S co-treated with Fulvestrant] results in decreased methylation of BAZ2B gene (PMID 31601247)
- [bisphenol A co-treated with Fulvestrant] results in increased methylation of BBIP1 gene (PMID 31601247)
- [bisphenol S co-treated with Fulvestrant] results in increased methylation of BBS12 gene (PMID 31601247)
- [bisphenol A co-treated with Fulvestrant] results in increased methylation of BBS2 gene (PMID 31601247)
- [bisphenol A co-treated with Fulvestrant] affects the methylation of BBS9 gene (PMID 31601247)
- [bisphenol A co-treated with Fulvestrant] results in increased methylation of BCAN gene (PMID 31601247)
- BCAR1 affects the susceptibility to Fulvestrant (PMID 24169358)
- [bisphenol S co-treated with Fulvestrant] results in decreased methylation of BCAR1 gene (PMID 31601247)
- Fulvestrant inhibits the reaction [Estradiol results in decreased expression of BCAR1 mRNA] (PMID 31646340)
- BCAR3 affects the susceptibility to Fulvestrant (PMID 24169358)
- [bisphenol A co-treated with Fulvestrant] results in decreased methylation of BCAT1 gene (PMID 31601247)
- [bisphenol A co-treated with Fulvestrant] results in decreased methylation of BCL11A gene (PMID 31601247)
- [bisphenol A co-treated with Fulvestrant] results in decreased methylation of BCL2 gene (PMID 31601247)
- [Fulvestrant co-treated with 2-(1H-indazol-4-yl)-6-(4-methanesulfonylpiperazin-1-ylmethyl)-4-morpholin-4-ylthieno(3,2-d)pyrimidine] inhibits the reaction [Estradiol results in increased expression of BCL2 protein] (PMID 33484789)
- Fulvestrant inhibits the reaction [alachlor results in increased expression of BCL2 protein] (PMID 10545406)
- Fulvestrant inhibits the reaction [[aluminum chlorhydrate results in increased abundance of Aluminum] which results in decreased expression of BCL2 protein] (PMID 31945389)
- Fulvestrant inhibits the reaction [Estradiol results in increased expression of BCL2 protein] (PMID 10545406, 15870704, 20305694)
- Fulvestrant inhibits the reaction [o,p'-DDT results in increased expression of BCL2 protein] (PMID 10545406)
- arsenite inhibits the reaction [Fulvestrant results in increased expression of BCL2L2 mRNA] (PMID 31646340)
- Estradiol inhibits the reaction [Fulvestrant results in increased expression of BCL2L2 mRNA] (PMID 31646340)
- Fulvestrant inhibits the reaction [Estradiol results in increased expression of BCL2L2 mRNA] (PMID 31646340)
- [bisphenol A co-treated with Fulvestrant] results in increased methylation of BCL9 gene (PMID 31601247)
- [bisphenol F co-treated with Fulvestrant] results in increased methylation of BCL9 gene (PMID 31601247)
- [bisphenol A co-treated with Fulvestrant] results in increased methylation of BCOR gene (PMID 31601247)
- [bisphenol A co-treated with Fulvestrant] results in decreased methylation of BDH1 gene (PMID 31601247)
- [bisphenol A co-treated with Fulvestrant] results in decreased methylation of BDKRB1 gene (PMID 31601247)
- arsenite inhibits the reaction [Fulvestrant results in increased expression of BDNF mRNA] (PMID 31646340)
- [bisphenol A co-treated with Fulvestrant] results in decreased methylation of BDNF gene (PMID 31601247)
- [bisphenol S co-treated with Fulvestrant] results in decreased methylation of BDNF gene (PMID 31601247)
- Cadmium inhibits the reaction [Fulvestrant results in increased expression of BDNF mRNA] (PMID 31646340)
- Fulvestrant inhibits the reaction [Estradiol results in decreased expression of BDNF mRNA] (PMID 31646340)
- [bisphenol A co-treated with Fulvestrant] results in decreased methylation of BEAN1 gene (PMID 31601247)
- Fulvestrant inhibits the reaction [Estradiol results in increased expression of BGLAP mRNA] (PMID 17689939)
- Fulvestrant inhibits the reaction [notoginsenoside R1 results in increased expression of BGLAP mRNA] (PMID 26362186)
- Fulvestrant inhibits the reaction [Resveratrol results in increased expression of BGLAP mRNA] (PMID 17689939)
- [bisphenol A co-treated with Fulvestrant] results in decreased methylation of BICRA gene (PMID 31601247)
- [bisphenol A co-treated with Fulvestrant] results in increased methylation of BICRAL gene (PMID 31601247)
- 2-(1H-indazol-4-yl)-6-(4-methanesulfonylpiperazin-1-ylmethyl)-4-morpholin-4-ylthieno(3,2-d)pyrimidine promotes the reaction [Fulvestrant inhibits the reaction [Estradiol results in increased expression of BIRC5 protein]] (PMID 33484789)
- 2-(1H-indazol-4-yl)-6-(4-methanesulfonylpiperazin-1-ylmethyl)-4-morpholin-4-ylthieno(3,2-d)pyrimidine promotes the reaction [Fulvestrant inhibits the reaction [N-(2,3-dichloro-4-hydroxyphenyl)-1-methylcyclohexanecarboxamide results in increased expression of BIRC5 protein]] (PMID 33484789)
- [Fulvestrant co-treated with 2-(1H-indazol-4-yl)-6-(4-methanesulfonylpiperazin-1-ylmethyl)-4-morpholin-4-ylthieno(3,2-d)pyrimidine] results in decreased expression of BIRC5 protein (PMID 33484789)
- [Fulvestrant co-treated with Sirolimus] results in decreased expression of BIRC5 mRNA (PMID 19016759)
- Fulvestrant inhibits the reaction [Estradiol results in increased expression of BIRC5 protein] (PMID 33484789)
- Fulvestrant inhibits the reaction [N-(2,3-dichloro-4-hydroxyphenyl)-1-methylcyclohexanecarboxamide results in increased expression of BIRC5 protein] (PMID 33484789)
- Fulvestrant promotes the reaction [2-(1H-indazol-4-yl)-6-(4-methanesulfonylpiperazin-1-ylmethyl)-4-morpholin-4-ylthieno(3,2-d)pyrimidine inhibits the reaction [Estradiol results in increased expression of BIRC5 protein]] (PMID 33484789)
